HIF1 signalling pathway
Metabolic Dysregulation in Idiopathic Pulmonary Fibrosis. Elena Bargagli, et al. Int J Mol Sci. 2020 Aug;21(16):5663. PMC7461042, F2

Schematic representation of the HIF1 signalling pathway. In green are highlighted the pathway maps identified by the proteomics and bioinformatics analyses. In red, the modulation and the effects in IPF. In orange, the involvement of the mitochondrial activity.

Candidate Homo sapiens genes, from OCR of the figure and alias matching: IL6, VHL, CUL2, EPO, TF, TFRC, EGF, GAPDH, ALDOA, LDHA
